Reaction catalysed:
- glycerol + NAD(+) = dihydroxyacetone + NADH + H(+)
Rhea reactions: glycerol + NAD(+) = dihydroxyacetone + NADH + H(+) (RHEA:13769)
Cofactors recorded on its proteins: Zn(2+) (6), Mn(2+) (2), Mg(2+) (1)
Pathways recorded on its proteins:
- Polyol metabolism; glycerol fermentation; glycerone phosphate from glycerol (oxidative route) (7)

Swiss-Prot proteins (9 in 9 organisms):
- Citrobacter freundii: dhaD (P45511)
- Escherichia coli (strain K12): gldA (P0A9S5)
- Escherichia coli O6:H1 (strain CFT073 / ATCC 700928 / UPEC): gldA (P0A9S6)
- Geobacillus stearothermophilus (Bacillus stearothermophilus): gldA (P32816)
- Geobacillus thermodenitrificans (strain NG80-2): adh1 (A4IP64)
- Listeria innocua serovar 6a (strain ATCC BAA-680 / CLIP 11262): golD (Q92EU6)
- Pseudomonas putida (Arthrobacter siderocapsulatus): gldA (P50173)
- Schizosaccharomyces pombe (strain 972 / ATCC 24843) (Fission yeast): gld1 (O13702)
- Thermotoga maritima (strain ATCC 43589 / DSM 3109 / JCM 10099 / NBRC 100826 / MSB8): gldA (Q9WYQ4)

This is EC 1.1.1.6, glycerol dehydrogenase.
Other names: NAD-linked glycerol dehydrogenase
Class: Oxidoreductases (EC 1.-.-.-) > Acting on the CH-OH group of donors (EC 1.1.-.-) > With NAD(+) or NADP(+) as acceptor (EC 1.1.1.-)
Comments:
- Also acts on 1,2-propanediol.
